Possible Homo sapiens genes, matched automatically to the figure's text: HCCS, MID2, MID1, ST8SIA4

Caption: Model of PKC pathway activation in response to low-pH stress (see Discussion). The speculative functional links are indicated with dotted lines.
Paper: The Rgd1p Rho GTPase-Activating Protein and the Mid2p Cell Wall Sensor Are Required at Low pH for Protein Kinase C Pathway Activation and Cell Survival in Saccharomyces cerevisiae. Sandra Claret, et al. Eukaryot Cell. 2005 Aug;4(8):1375-1386. PMC1214525, F6
Pathway figure: Model of PKC pathway activation in response to low-pH stress (see Discussion)
